EC 2.3.1.20: diacylglycerol O-acyltransferase (BRENDA) (part 6 of 10)
Reaction: acyl-CoA + 1,2-diacyl-sn-glycerol = CoA + triacylglycerol

Roettig, A.; Strittmatter, C.S.; Schauer, J.; Hiessl, S.; Poehlein, A.; Daniel, R.; Steinbuechel, A. Role of wax ester synthase/acyl coenzyme A diacylglycerol acyltransferase in oleaginous Streptomyces sp. strain G25 (2016), Appl. Environ. Microbiol., 82, 5969-5981 .
Organisms: Streptomyces sp. G25
Natural substrates and products: acyl-CoA + 1,2-diacyl-sn-glycerol -> CoA + 1,2,3-triacylglycerol
Substrates and products: lauryl-CoA + 1,2-dipalmitoyl-sn-glycerol -> CoA + 1,2-dipalmitoyl-3-lauryl-glycerol; the purified enzyme AtfG25 shows acyltransferase activity with C12- or C16-acyl-CoA, C12 to C18 alcohols (ethanol, butanol, hexanol, octanol, decanol, dodecanol, tetradecanol, hexadecanol, palmitoleyl alcohol, and octadecanol, cf. EC 2.3.1.75), and dipalmitoyl glycerol. Substrate specificity, overview. The DGAT activity of AtfG25 corresponds to about 70% of its wax synthase activity; palmitoyl-CoA + 1,2-dipalmitoyl-sn-glycerol -> CoA + 1,2,3-tripalmitoylglycerol
Function: malfunction (the respective gene, atfG25, is inactivated in Streptomyces sp. strain G25, cells of the insertion mutant still exhibit DGAT activity and are able to store TAG, albeit in lower quantities and at lower rates than the wild-type strain); metabolism (the final step in triacylglycerol (TAG) biosynthesis is catalyzed by diacylglycerol acyltransferase (DGAT)); physiological function (enzyme AtfG25 has an important, but not exclusive, role in triacylglycerol (TAG) biosynthesis in the Streptomyces sp. G25 isolate, suggesting the presence of alternative metabolic pathways for lipid accumulation)
Source tissue: Streptomyces strain G25 can accumulate extraordinarily large amounts of triacylglycerol (TAG) and consists of 64% fatty acids (dry weight) when cultivated with glucose and 50% fatty acids (dry weight) when cultivated with cellobiose
Variants: generation of an atfG25OMEGAApr insertion mutant of Streptomyces sp. G25
pH optimum: 7.4 (assay at)
Temperature optimum: 37 °C (assay at)
Cloning: gene atfG25, DNA and amino acid sequence determination and analysis, geneomic structure, sequence comparisons, recombinant expression of His-tagged enzyme in Escherichia coli strain C41(DE3)
Purification: recombinant His-tagged enzyme from Escherichia coli strain C41(DE3) by ultracentrifugation and nickel affinity chromatography
Names used: AtfG25; see also EC 2.3.1.75; wax ester synthase/acyl CoA:diacylglycerol acyltransferase; wax ester synthase/acyl coenzyme A:diacylglycerol acyltransferase; WS/DGAT

Zhang, N.; Mao, Z.; Luo, L.; Wan, X.; Huang, F.; Gong, Y. Two bifunctional enzymes from the marine protist Thraustochytrium roseum biochemical characterization of wax ester synthase/acyl-CoA diacylglycerol acyltransferase activity catalyzing wax ester and triacylglycerol synthesis (2017), Biotechnol. Biofuels, 10, 185 .
Organisms: Thraustochytrium roseum, Thraustochytrium roseum ATCC28210
Protein: A0A1Z2RWY4, A0A3G1ICG7 [Thraustochytrium roseum]
Natural substrates and products: acyl-CoA + 1,2-diacyl-sn-glycerol -> CoA + 1,2,3-triacylglycerol [Thraustochytrium roseum, Thraustochytrium roseum ATCC28210]
Substrates and products: the recombinant protein purified from Escherichia coli strain Rosetta (DE3) has substantial wax synthase (WS) and lower diacylglycerol acyltransferase (DGAT) activity. Acyl-CoA substrate specificity of wax synthase activity, overview [Thraustochytrium roseum, Thraustochytrium roseum ATCC28210]; palmitoyl-CoA + 1,2-diacyl-sn-glycerol -> CoA + 1,2-diacyl-3-palmitoylglycerol [Thraustochytrium roseum, Thraustochytrium roseum ATCC28210]
Inhibitors (-): oleoyl-CoA (substrate inhibition; substrate inhibition) [Thraustochytrium roseum]
KM: kinetics of wax synthase activity, overview [Thraustochytrium roseum]
Function: evolution (distinct evolutionary origin of Thraustochytrium roseum bifunctional wax ester synthase/acyl-CoA diacylglycerol acyltransferases (WS/DGATs) from that of plant and bacterial WS/DGATs. Both TrWSD4 and TrWSD5 contain the conserved acyltransferase active-site motif (HHXXXDG), whose first histidine residue is substituted to serine and aspartate, respectively) [Thraustochytrium roseum]; physiological function (two bifunctional enzymes, TrWSD4 and TrWSD5, from the marine protist Thraustochytrium roseum show wax ester synthase/acyl-CoA:diacylglycerol acyltransferase activity catalyzing wax ester and triacylglycerol synthesis. The WS/DGAT shows both in vitro wax synthase (WS) and DGAT activity, it is characterized as unspecific acyltransferase accepting a broad range of acyl-CoAs and fatty alcohols as substrates for WS activity but displaying substrate preference for medium-chain acyl-CoAs. In vivo characterization shows that the WS/DGAT predominantly functions as wax synthase) [Thraustochytrium roseum]
pH optimum: 7.4 (assay at) [Thraustochytrium roseum]
Temperature optimum: 37 °C (assay at) [Thraustochytrium roseum]
Cloning: gene WSD4, phylogenetic analysis, recombinant expression of C-terminally His6-tagged enzyme in Escherichia coli strain Rosetta (DE3), recombinant expression in TAG-deficient Saccharomyces cerevisiae mutant strain H1246 results in the accumulation of wax esters, but not any detectable triacylglycerols (TAGs), indicating a predominant wax synthase (WS) activity in yeast [Thraustochytrium roseum]; gene WSD5, phylogenetic analysis, recombinant expression of C-terminally His6-tagged enzyme in Escherichia coli strain Rosetta (DE3), recombinant expression in TAG-deficient Saccharomyces cerevisiae mutant strain H1246 results in the accumulation of wax esters, but not any detectable triacylglycerols (TAGs), indicating a predominant wax synthase (WS) activity in yeast [Thraustochytrium roseum]
Purification: recombinant C-terminally His6-tagged enzyme from Escherichia coli strain Rosetta (DE3) by nickel affinity chromatography [Thraustochytrium roseum]
Names used: bifunctional WS/DGAT [Thraustochytrium roseum]; see also EC 2.3.1.75 [Thraustochytrium roseum]; TrWSD4 [Thraustochytrium roseum]; TrWSD5 [Thraustochytrium roseum]; wax ester synthase/acyl-CoA diacylglycerol acyltransferase [Thraustochytrium roseum]; wax ester synthase/acyl-CoA:diacylglycerol acyltransferase [Thraustochytrium roseum]; WS/DGAT [Thraustochytrium roseum]; WSD4 [Thraustochytrium roseum]; WSD5 [Thraustochytrium roseum]

Cui, Y.; Zhao, J.; Wang, Y.; Qin, S.; Lu, Y. Characterization and engineering of a dual-function diacylglycerol acyltransferase in the oleaginous marine diatom Phaeodactylum tricornutum (2018), Biotechnol. Biofuels, 11, 32 .
Organisms: Phaeodactylum tricornutum
Protein: DGAT1 (G4WK06), DGAT2 (I6QM80) (unicellular microalga; DGAT1 (G4WK06): unicellular microalga; DGAT2 (I6QM80): unicellular microalga)
Natural substrates and products: acyl-CoA + 1,2-diacyl-sn-glycerol -> CoA + triacylglycerol
Substrates and products: in vitro and in vivo assays reveals that PtWS/DGAT, functioning as either a wax synthase (WS) or a diacylglycerol acyltransferase (DGAT), exhibits a preference on saturated fatty acid substrate
Function: evolution (in Phaeodactylum tricornutum, a group of acyl-CoA:diacylglycerol acyltransferases (designated as PtDGATX) is discovered with an identity high to dual-function WS/DGAT and low to DGAT1s, DGAT2s, and DGAT3s in amino acid sequence. This suggests that the function of DGATXs differs from those of the remaining types of DGATs. In terms of topology and phylogeny, PtDGATX is more similar to WS/DGATs than to DGAT1s, DGAT2s, and DGA T3s); evolution (in Phaeodactylum tricornutum, a group of acyl-CoA:diacylglycerol acyltransferases (designated as PtDGATX) is discovered with an identity high to dual-function WS/DGAT and low to DGAT1s, DGAT2s, and DGAT3s in amino acid sequence. This suggests that the function of DGATXs differs from those of the remaining types of DGATs. In terms of topology and phylogeny, PtDGATX is more similar to WS/DGATs than to DGAT1s, DGAT2s, and DGAT3s); evolution (the principal activity of DGATs has been defined as a single-function enzyme catalyzing the esterification of diacylglycerol with acyl-CoA. A dual-function PtWS/DGAT associated with diatom Phaeodactylum tricornutum is discovered in the current study. Distinctive to documented microalgal DGAT types, PtWS/DGAT exhibits activities of both a wax ester synthase (WS) and a DGAT. WS/DGATs are broadly distributed in microalgae, with different topology and phylogeny from those of DGAT1s, DGAT2s, and DGAT3s. In Phaeodactylum tricornutum, a group of acyl-CoA:diacylglycerol acyltransferases (designated as PtDGATX) is discovered with an identity high to dual-function WS/DGAT and low to DGAT1s, DGAT2s, and DGAT3s in amino acid sequence. This suggests that the function of DGATXs differs from those of the remaining types of DGATs. In terms of topology and phylogeny, PtDGATX is more similar to WS/DGATs than to DGAT1s, DGAT2s, and DGA T3s); malfunction (overexpression of PtWS/DGAT in the diatom results in increased levels of total lipids (TL) and triacylglycerol (TAG) regardless of nitrogen availability); metabolism (acyl-CoA:diacylglycerol acyltransferases (DGATs) catalyze the final and committed step in TAG biosynthesis); metabolism (acyl-CoA:diacylglycerol acyltransferases (DGATs) catalyze the final and committed step in TAG biosynthesis. PtDGAT2B gene may contribute more to TAG synthesis in the early stage than during the later stages); metabolism (acyl-CoA:diacylglycerol acyltransferases (DGATs) catalyze the final and committed step in TAG biosynthesis. PtDGATX gene may contribute more to TAG synthesis in the later stage than during the earlier stages); physiological function (regardless of N availability, PtWS/DGAT exhibits a DGAT activity with a preference on saturated fatty acids. PtWS/DGAT exhibits activities of both a wax ester synthase (WS, EC 2.3.1.75) and a diacylglycerol acyltransferase (DGAT, EC 2.3.1.20))
Expression: up-regulated (the three PtDGAT genes are all upregulated under nitrogen (N)-depleted conditions, although the expression patterns of the individual DGATs are markedly different. PtDGAT1 shows transient upregulation, with its transcript levels peaking at 1 day following the onset of N depletion and declining slightly thereafter); up-regulated (the three PtDGAT genes are all upregulated under nitrogen (N)-depleted conditions, although the expression patterns of the individual DGATs are markedly different. The transcript levels of PtDGATX increases more slowly and continuously, peaking at 4 days. Engineering PtWS/DGAT for increased lipid productivity, overview. Combined with the elevated lipid and TAG content, the genetically modified Phaeodactylum tricornutum cells are quite capable of photoautotrophic growth, absorbing CO2 and producing (especially) biomass, lipids, and TAG); up-regulated (the three PtDGAT genes were all upregulated under nitrogen (N)-depleted conditions, although the expression patterns of the individual DGATs were markedly different. Isozyme PtDGAT2B exhibits the greatest fold change (20.3fold). Upregulation of PtDGAT2B occurs rapidly within the first day upon N-depletion and remains at a relatively constant level thereafter)
Localisation: membrane; membrane (a transmembrane enzyme)
Cloning: quantitative PCR expression analysis of PtDGATX, comparison of isozyme transcription levels and dynamics; quantitative PCR expression analysis of PtDGATX, comparison of isozyme transcription levels and dynamics, gene expression analysis, functional recombinant expression of His6-tagged DGATX using promoters of fcpA and fcpB genes (and fcpA terminators) in Saccharomyces cerevisiae strain H1246 that is deficient in TAG biosynthesis, a substantial amount of wax ester is detected in H1246-PtDGAT, indicating the dual function of PtDGATX. Endogenous overexpression of PtWS/DGAT. In H1246-PtWS/DGAT, TAG and wax ester account for 10.51 and 5.17%, respectively, of the total lipids. C16:1 and C18:1 are the dominant fatty acid species in total lipids, fatty acid content of total lipid in Saccharomyces cerevisiae, overview
Application: biofuel production (PtWS/DGAT is a bifunctional enzyme and may serve as a promising target for the engineering of microalga-based oils and waxes for industrial use); industry (PtWS/DGAT is a bifunctional enzyme and may serve as a promising target for the engineering of microalga-based oils and waxes for industrial use)
Names used: acyl-CoA:diacylglycerol acyltransferase; DGAT; DGAT1; DGAT2b; dual-function diacylglycerol acyltransferase; cf. EC 2.3.1.75; PtDGATX; PtWS/DGAT; WS/DGAT

Luo, X.A.; Zhu, Y.M.; Liu, T.T.; Wang, X.P.; Zhou, P.P.; Bao, Z.D.; Yu, L.J. Identification and characterization of a novel diacylglycerol acyltransferase gene from Mortierella alpina (2017), Biotechnol. Lett., 39, 883-888 .
Organisms: Mortierella alpina, Mortierella alpina M30
Protein: A0A1S6XXG5 [Mortierella alpina, Mortierella alpina M30]
Natural substrates and products: acyl-CoA + 1,2-diacyl-sn-glycerol -> CoA + 1,2,3-triacylglycerol [Mortierella alpina, Mortierella alpina M30]
Function: metabolism (diacylglycerol acyltransferase (DGAT) catalyzes the last and final committed step of the TAG biosynthesis pathway and this is the rate-limiting step for lipid accumulation in plants) [Mortierella alpina]
Localisation: endoplasmic reticulum membrane (gene MaDGAT encodes one transmembrane region in its 5'-end. MaDGAT without the transmembrane region is still functional. Perhaps the N-terminal transmembrane region in MaDGAT functions only to anchor the enzyme to the endoplasmic reticulum) [Mortierella alpina]; MaDGAT without the transmembrane region is a cytoplasmic protein [Mortierella alpina]
Subunits: x * 31300, about, sequence calculation [Mortierella alpina]
Cloning: gene MaDGAT, DNA and amino acid sequence determination and analysis, sequence comparisons and phylogenetic tree, recombinant expression in Saccharomyces cerevisiae strain H1246 [Mortierella alpina]
Names used: DGAT [Mortierella alpina]; diacylglycerol acyltransferase [Mortierella alpina]; MaDGAT [Mortierella alpina]

Zienkiewicz, K.; Benning, U.; Siegler, H.; Feussner, I. The type 2 acyl-CoA diacylglycerol acyltransferase family of the oleaginous microalga Lobosphaera incisa (2018), BMC Plant Biol., 18, 298 .
Organisms: Lobosphaera incisa, Lobosphaera incisa SAG 2468
Protein: A0A2H4UKL3, A0A386RTI5, A0A386RU68, A0A3Q8PZB6 (A0A2H4UKL3: the oleaginous microalgae has been first isolated from a glacier in Japan and named Myrmecia incisa to be renamed later to Parietochloris incisa in 2005; A0A386RTI5: the oleaginous microalgae has been first isolated from a glacier in Japan and named Myrmecia incisa to be renamed later to Parietochloris incisa in 2005; A0A386RU68: the oleaginous microalgae has been first isolated from a glacier in Japan and named Myrmecia incisa to be renamed later to Parietochloris incisa in 2005; A0A3Q8PZB6: the oleaginous microalgae has been first isolated from a glacier in Japan and named Myrmecia incisa to be renamed later to Parietochloris incisa in 2005) [Lobosphaera incisa, Lobosphaera incisa SAG 2468]
Natural substrates and products: acyl-CoA + 1,2-diacyl-sn-glycerol -> CoA + triacylglycerol [Lobosphaera incisa, Lobosphaera incisa SAG 2468]; acyl-CoA + 1,2-diacyl-sn-glycerol -> CoA + 1,2,3-triacylglycerol [Lobosphaera incisa, Lobosphaera incisa SAG 2468]
Substrates and products: recombinant isozyme LiDGAT2.2 shows significant triacylglycerol (TAG) production in response to exogenous arachidonic acid [Lobosphaera incisa, Lobosphaera incisa SAG 2468]
Function: evolution (genome analysis reveals the presence of five putative DGAT isoforms in Lobosphaera incisa, including one DGAT of type 1, three DGATs of type 2 (isozymes LiDGAT2.1, LiDGAT2.2, and LiDGAT2.3), and a single isoform of a type 3 DGAT. Five DGATs encoded by the Lobosphaera incisa genome cluster differently within the eukaryotic DGAT family) [Lobosphaera incisa]; evolution (genome analysis reveals the presence of five putative DGAT isoforms in Lobosphaera incisa, including one DGAT of type 1, three DGATs of type 2, i.e. isozymes LiDGAT2.1, LiDGAT2.2, and LiDGAT2.3, and a single isoform of a type 3 DGAT. Five DGATs encoded by the Lobosphaera incisa genome cluster differently within the eukaryotic DGAT family) [Lobosphaera incisa]; metabolism (DGAT is considered as rate-limiting enzyme of TAG synthesis and accumulation in animals, plants and microbes) [Lobosphaera incisa]; in silico analyses of Lobosphaera incisa transcriptome data reveal 3 isoforms of DGAT type 2 [Lobosphaera incisa]; physiological function (analysis of functional and cellular nature of type 1 and type 2 DGATs from Lobosphaera incisa, with LiDGAT1 being a major contributor to the TAG pool. LiDGATs of type 2 might be in turn involved in the incorporation of unusual fatty acids into TAG and thus regulate the composition of TAG) [Lobosphaera incisa]
Localisation: endoplasmic reticulum (the DGAT2 isozymes all localize to distinct endoplasmic reticulum domains) [Lobosphaera incisa]; endoplasmic reticulum (the DGAT2 isozymes all localize to distinct ER domains) [Lobosphaera incisa]; membrane (integral transmembrane enzyme) [Lobosphaera incisa]
Variants: the TAG-deficient Saccharomyces cerevisiae strain H1246 is complemented with LiDGAT1, LiDGAT2.1, LiDGAT2.2 and LiDGAT2.3 as well as with their double constructs followed by analysis of synthesized TAGs [Lobosphaera incisa]
Cloning: gene DGAT1, single copy gene, DNA and amino acid sequence determination and analysis, sequence comparisons and phylogenetic analysis of DGAT isozymes, recombinant expression in the TAG-deficient Saccharomyces cerevisiae strain H1246, LiDGATs of type 1 and 2 do not co-localize with each other at least in yeast [Lobosphaera incisa]; gene DGAT2.1, DNA and amino acid sequence determination and analysis, sequence comparisons and phylogenetic analysis of DGAT isozymes, recombinant expression in the TAG-deficient Saccharomyces cerevisiae strain H1246, LiDGATs of type 1 and 2 do not co-localize with each other at least in yeast [Lobosphaera incisa]
Names used: acyl-CoA:1,2-diacylglycerol O-acyltransferase (UniProt) [Lobosphaera incisa]; DGAT [Lobosphaera incisa]; DGAT1 [Lobosphaera incisa]; DGAT2.1 [Lobosphaera incisa]; DGAT2.2 [Lobosphaera incisa]; DGAT2.3 [Lobosphaera incisa]; DGAT2A [Lobosphaera incisa]; DGAT2b [Lobosphaera incisa]; type 1 acyl-CoA:diacylglycerol acyltransferase [Lobosphaera incisa]; type 2 acyl-CoA:diacylglycerol acyltransferase [Lobosphaera incisa]

Li, D.; Yin, J.; Li, J.; Nan, F. Design and synthesis of diacylglycerol acyltransferase 1 inhibitors based on Aphadilactone C (2016), Chinese J. Org. Chem., 36, 1359-1367 .
Organisms: Homo sapiens
Protein: DGAT1 (O75907)
Natural substrates and products: acyl-CoA + 1,2-diacyl-sn-glycerol -> CoA + 1,2,3-triacylglycerol
Inhibitors (-): (4S,7R)-4-(5,5-dimethyl-4-oxo-4,5-dihydrofuran-2-yl)-2,2-dimethyl-4,7-bis[(4E)-4-methyl-5-[(2R)-4-methyl-6-oxo-3,6-dihydro-2H-pyran-2-yl]pent-4-en-1-yl]-4,5,6,7-tetrahydro-1-benzofuran-3(2H)-one (89.23% inhibition); 3,5-dimethyl-6-([(6E)-6-methyl-7-[(2S)-4-methyl-6-oxo-3,6-dihydro-2H-pyran-2-yl]hept-6-en-1-yl]oxy)pyrazine-2-carboxamide; 4-amino-6-[(4E)-4-methyl-5-[(2R)-4-methyl-6-oxo-3,6-dihydro-2H-pyran-2-yl]pent-4-en-2-yn-1-yl]-7,8-dihydropyrimido[5,4-f][1,4]oxazepin-5(6H)-one; 4-amino-6-[(4E)-4-methyl-5-[(2S)-4-methyl-6-oxo-3,6-dihydro-2H-pyran-2-yl]pent-4-en-2-yn-1-yl]-7,8-dihydropyrimido[5,4-f][1,4]oxazepin-5(6H)-one; design and synthesis of diacylglycerol acyltransferase 1 inhibitors based on aphadilactone C. The lactone group of aphadilactone C is introduced into the [(1r,4r)-4-[4-(4-amino-5-oxo-7,8-dihydropyrimido[5,4-f][1,4]oxazepin-6(5H)-yl)phenyl]cyclohexyl]acetic acid and [(1r,4r)-4-[4-(6-carbamoyl-3,5-dimethylpyrazin-2-yl)phenyl]cyclohexyl]acetic acid (which have entered into clinical research) to verify whether the lactone in aphadilactone C plays the same role as carboxylic group in [(1r,4r)-4-[4-(4-amino-5-oxo-7,8-dihydropyrimido[5,4-f][1,4]oxazepin-6(5H)-yl)phenyl]cyclohexyl]acetic acid and [(1r,4r)-4-[4-(6-carbamoyl-3,5-dimethylpyrazin-2-yl)phenyl]cyclohexyl]acetic acid. The final in vitro assay shows that the synthesized compounds have not the inhibition activity to DGAT1. This might suggest that the inhibition mechanism of aphadilactone C is not the same as of [(1r,4r)-4-[4-(4-amino-5-oxo-7,8-dihydropyrimido[5,4-f][1,4]oxazepin-6(5H)-yl)phenyl]cyclohexyl]acetic acid and [(1r,4r)-4-[4-(6-carbamoyl-3,5-dimethylpyrazin-2-yl)phenyl]cyclohexyl]acetic acid. No inhibition by 3,5-dimethyl-6-[(1E)-1-[(2S)-4-methyl-6-oxo-3,6-dihydro-2H-pyran-2-yl]prop-1-en-2-yl]pyrazine-2-carboxamide; [(1r,4r)-4-[4-(4-amino-5-oxo-7,8-dihydropyrimido[5,4-f][1,4]oxazepin-6(5H)-yl)phenyl]cyclohexyl]acetic acid; [(1r,4r)-4-[4-(5-[[6-(trifluoromethyl)pyridin-3-yl]amino]pyridin-2-yl)phenyl]cyclohexyl]acetic acid; [(1r,4r)-4-[4-(6-carbamoyl-3,5-dimethylpyrazin-2-yl)phenyl]cyclohexyl]acetic acid (89.32% inhibition)
IC50: 0.000019 mM for [(1r,4r)-4-[4-(4-amino-5-oxo-7,8-dihydropyrimido[5,4-f][1,4]oxazepin-6(5H)-yl)phenyl]cyclohexyl]acetic acid (pH 7.4, temperature not specified in the publication); 0.00008 mM for [(1r,4r)-4-[4-(6-carbamoyl-3,5-dimethylpyrazin-2-yl)phenyl]cyclohexyl]acetic acid (pH 7.4, temperature not specified in the publication); 0.00046 mM for (4S,7R)-4-(5,5-dimethyl-4-oxo-4,5-dihydrofuran-2-yl)-2,2-dimethyl-4,7-bis[(4E)-4-methyl-5-[(2R)-4-methyl-6-oxo-3,6-dihydro-2H-pyran-2-yl]pent-4-en-1-yl]-4,5,6,7-tetrahydro-1-benzofuran-3(2H)-one (pH 7.4, temperature not specified in the publication)
pH optimum: 7.4 (assay at)
Application: medicine (diacylglycerol acyltransferase (DGAT), the only limited enzyme in the synthesis of triacylglycerol (TAG), is regarded as an important therapeutic target for human obesity and other metabolic syndromes)
Names used: DGAT1; diacylglycerol acyltransferase 1

Tschapalda, K.; Zhang, Y.Q.; Liu, L.; Golovnina, K.; Schlemper, T.; Eichmann, T.O.; Lal-Nag, M.; Sreenivasan, U.; McLenithan, J.; Ziegler, S.; Sztalryd, C.; Lass, A.; Auld, D.; Oliver, B.; Waldmann, H.; Li, Z.; Shen, M.; Boxer, M.B.; Beller, M. A class of diacylglycerol acyltransferase 1 inhibitors identified by a combination of phenotypic high-throughput screening, genomics, and genetics (2016), EBioMedicine, 8, 49-59 .
Organisms: Homo sapiens
Natural substrates and products: acyl-CoA + 1,2-diacyl-sn-glycerol -> CoA + 1,2,3-triacylglycerol
Inhibitors (-): 4-[(4-chloro-3-fluorophenyl)methyl]-N-[2-(3,4-diethoxyphenyl)ethyl]-4H-thieno[3,2-b]pyrrole-5-carboxamide (EC value is 0.000009 mM); ethyl 1-(1-[[(2-chlorophenyl)carbamoyl]amino]cyclohexane-1-carbonyl)piperidine-4-carboxylate (EC value is 0.0015 mM); ethyl 1-[N-[(2,4-dichlorophenyl)carbamoyl]-2-methylalanyl]piperidine-4-carboxylate (EC value is 0.00025 mM); high-throughput screening for enzyme inhibitors, quantitative-high throughput image-based assay, overview. The activity of the identified lipid storage inhibitors is evolutionary conserved. Three scaffolds: structures are characterized by a tetrahydroindazole (CT1), thienopyrrole (CT2) or arylureido (CT3) core, phenotypic analysis of thienopyrrole (CT2) treated cells; N-[1-(3,5-dimethylphenyl)-4,5,6,7-tetrahydro-1H-indazol-4-yl]-1,2,3-thiadiazole-4-carboxamide (EC value is 0.10 mM); N-[1-(4-hydroxyphenyl)-4,5,6,7-tetrahydro-1H-indazol-4-yl]pyridine-2-carboxamide (EC value is 0.00000034 mM); N-[2-(3,4-diethoxyphenyl)ethyl]-4-methyl-4H-thieno[3,2-b]pyrrole-5-carboxamide (EC value is 0.011 mM)
Function: malfunction (phenotypic analysis of thienopyrrole (CT2) inhibitor treated cells, overview); physiological function (diacylglycerol acyltransferase 1 (DGAT1) is a key enzyme in the production of triacylglycerols)
Application: drug development (the enzyme is a target for development of inhibitors of lipid deposition)
Names used: DGAT1; diacylglycerol acyltransferase 1

Gajdos, P.; Ledesma-Amaro, R.; Nicaud, J.M.; Certik, M.; Rossignol, T. Overexpression of diacylglycerol acyltransferase in Yarrowia lipolytica affects lipid body size, number and distribution (2016), FEMS Yeast Res., 16, fow062 .
Organisms: Yarrowia lipolytica, Yarrowia lipolytica CLIB 122, Yarrowia lipolytica E 150
Protein: A0A1H6PYY9, YALI0_D07986g (Q6C9V5) (A0A1H6PYY9: i.e. Candida lipolytica; YALI0_D07986g (Q6C9V5): i.e. Candida lipolytica) [Yarrowia lipolytica]; YALI0_D07986g (Q6C9V5) (i.e. Candida lipolytica) [Yarrowia lipolytica CLIB 122, Yarrowia lipolytica E 150]
Natural substrates and products: acyl-CoA + 1,2-diacyl-sn-glycerol -> CoA + 1,2,3-triacylglycerol [Yarrowia lipolytica, Yarrowia lipolytica CLIB 122, Yarrowia lipolytica E 150]
Function: malfunction (overexpression of YlDGA2 in a Q4 context under neosynthesis conditions causes the formation of large lipid bodies (LBs). DGAT overexpression affects LB segregation) [Yarrowia lipolytica]; malfunction (the overexpression of YlDGA1 generates smaller but more numerous lipid bodies (LBs), a phenotype which can be enhanced by increasing the copy number of the overexpressed gene. DGAT overexpression affects LB segregation) [Yarrowia lipolytica]; metabolism (in the oleaginous yeast Yarrowia lipolytica, the diacylglycerol acyltransferases (DGATs) are major factors for triacylglycerol (TAG) synthesis) [Yarrowia lipolytica]
Localisation: endoplasmic reticulum membrane [Yarrowia lipolytica]; lipid droplet [Yarrowia lipolytica]
Variants: the Q4 strain, in which the four acyltransferases have been deleted, is unable to accumulate lipids and to form lipid bodies (LBs). The expression of a single acyltransferase in this strain restores TAG accumulation and LB formation. Using this system, it becomes possible to characterize the activity and specificity of an individual DGAT. The effects of DGAT overexpression - isozymes DGAT1 or DGAT2 - on lipid accumulation and LB formation in Yarrowia lipolytica is analyzed. Overexpression of YlDGA2 in a Q4 context under neosynthesis conditions causes the formation of large lipid bodies [Yarrowia lipolytica]; the Q4 strain, in which the four acyltransferases have been deleted, is unable to accumulate lipids and to form lipid bodies (LBs). The expression of a single acyltransferase in this strain restores TAG accumulation and LB formation. Using this system, it becomes possible to characterize the activity and specificity of an individual DGAT. The effects of DGAT overexpression - isozymes DGAT1 or DGAT2 - on lipid accumulation and LB formation in Yarrowia lipolytica is analyzed. The overexpression of YlDGA1 generates smaller but more numerous lipid bodies, a phenotype which can be enhanced by increasing the copy number of the overexpressed gene [Yarrowia lipolytica]
Cloning: gene YlDGA1, overexpression in DGAT-deleted Yarrowia lipolytica strain Q4 (JMY1877), subcloning in Escherichia coli [Yarrowia lipolytica]; gene YlDGA2, overexpression in DGAT-deleted Yarrowia lipolytica strain Q4 (JMY1877), subcloning in Escherichia coli [Yarrowia lipolytica]
Names used: DGAT [Yarrowia lipolytica]; DGAT1 [Yarrowia lipolytica]; DGAT2 [Yarrowia lipolytica]; diacylglycerol acyltransferase [Yarrowia lipolytica]

Zheng, Y.; Jin, Y.; Yuan, Y.; Feng, D.; Chen, L.; Li, D.; Zhou, P. Identification and function analysis of a type 2 diacylglycerol acyltransferase (DGAT2) from the endosperm of coconut (Cocos nucifera L.) (2019), Gene, 702, 75-82 .
Organisms: Cocos nucifera
Natural substrates and products: acyl-CoA + 1,2-diacyl-sn-glycerol -> CoA + 1,2,3-triacylglycerol
Substrates and products: the enzyme exhibits substrate preference for two unsaturated fatty acids (UFAs), palmitoleic acid (C16:1) and oleic acid (C18:1)
Function: metabolism (type 2 diacylglycerol acyltransferase (DGAT2) is one of the key enzymes involved in triacylglycerol (TAG) biosynthesis)
Source tissue: endosperm (CoDGAT2 is highly expressed in coconut pulp approximately 7 months after pollination. CoDGAT2 is highly expressed in endosperm developmental stage 1, decreases significantly at stage 2, and is then restored to the same level as in stage 1)
Cloning: gene CoDGAT2, sequence comparisons, recombinant expression in and complementation of Saccharomyces cerevisiae strain H1246 that is deficient in trinacylglycerol (TAG) production. Seed-specific overexpression of CoDGAT2 in Arabidopsis thaliana leads to a significant increase in the linoleic acid (C18:2) content (approximately 6%) compared to wild-type. In contrast, the proportions of eicosadienoic acid (C20:1) and arachidic acid (C20:0) are decreased, quantitative RT-PCR expression analysis
Names used: 2 diacylglycerol acyltransferase; CoDGAT2; DGAT2

Turchetto-Zolet, A.; Christoff, A.; Kulcheski, F.; Loss-Morais, G.; Margis, R.; Margis-Pinheiro, M. Diversity and evolution of plant diacylglycerol acyltransferase (DGATs) unveiled by phylogenetic, gene structure and expression analyses (2016), Genet. Mol. Biol., 39, 524-538 .
Organisms: Arabidopsis thaliana, Glycine max
Protein: WSD1 (Q93ZR6), DGAT3 (Q9C5W0) (WSD1 (Q93ZR6): gene WSD1) [Arabidopsis thaliana]; LOC100813372 (I1L4P1), DGAT3-2 (I1MRZ6), DGAT3-1 (K7LZ65) (LOC100813372 (I1L4P1): cv. Conquista; DGAT3-2 (I1MRZ6): cv. Conquista; DGAT3-1 (K7LZ65): cv. Conquista) [Glycine max]
Natural substrates and products: acyl-CoA + 1,2-diacyl-sn-glycerol -> CoA + 1,2,3-triacylglycerol [Arabidopsis thaliana, Glycine max]
Function: evolution (diversity and evolution of plant diacylglycerol acyltransferase (DGATs), phylogenetic, gene structure and expression analyses, overview. While one or two putative DGAT3 genes are identified in all species, a larger number of putative WS/DGAT genes are found in the majority of plant species) [Glycine max]; evolution (diversity and evolution of plant diacylglycerol acyltransferase (DGATs), phylogenetic, gene structure and expression analyses, overview. While one or two putative DGAT3 genes are identified in all species, a larger number of putative WS/DGAT genes are found in the majority of plant species. The pattern of gene duplication is distinct within each DGAT1, DGAT2, DGAT3 and WS/DGAT. While WS/DGAT is the most diversified gene with all plants presenting more than two WS/DGATs, DGAT3 genes is maintained as single copy in plants, except for Glycine max that has suffered gene duplication) [Arabidopsis thaliana]; evolution (diversity and evolution of plant diacylglycerol acyltransferase (DGATs), phylogenetic, gene structure and expression analyses, overview. While one or two putative DGAT3 genes are identified in all species, a larger number of putative WS/DGAT genes are found in the majority of plant species. While one or two putative DGAT3 genes are identified in all species, a larger number of putative WS/DGAT genes are found in the majority of plant species. The pattern of gene duplication is distinct within each DGAT1, DGAT2, DGAT3 and WS/DGAT. While WS/DGAT is the most diversified gene with all plants presenting more than two WS/DGATs, DGAT3 gene is maintained as single copy in plants, except for Glycine max that has suffered gene duplication) [Glycine max]; evolution (diversity and evolution of plant diacylglycerol acyltransferase (DGATs), phylogenetic, gene structure and expression analyses, overview. While one or two putative DGAT3 genes are identified in all species, a larger number of putative WS/DGAT genes are found in the majority of plant species. While one or two putative DGAT3 genes are identified in all species, a larger number of putative WS/DGAT genes are found in the majority of plant species. The pattern of gene duplication is distinct within each DGAT1, DGAT2, DGAT3 and WS/DGAT. While WS/DGAT is the most diversified gene with all plants presenting more than two WS/DGATs, DGAT3 genes is maintained as single copy in plants, except for Glycine max that has suffered gene duplication) [Arabidopsis thaliana]; evolution (diversity and evolution of plant diacylglycerol acyltransferase (DGATs), phylogenetic, gene structure, and expression analyses, overview. While one or two putative DGAT3 genes are identified in all species, a larger number of putative WS/DGAT genes are found in the majority of plant species. The pattern of gene duplication is distinct within each DGAT1, DGAT2, DGAT3 and WS/DGAT. While WS/DGAT is the most diversified gene with all plants presenting more than two WS/DGATs, DGAT3 gene is maintained as single copy in plants, except for Glycine max that has suffered gene duplication) [Glycine max]; physiological function (role of the DGAT3 and WS/DGAT genes in lipid accumulation during seed development, overview) [Arabidopsis thaliana, Glycine max]
Localisation: endoplasmic reticulum membrane [Arabidopsis thaliana, Glycine max]
Source tissue: seed [Arabidopsis thaliana, Glycine max]
Cloning: gene DGAT3, Arabidopsis thaliana contains a single DGAT3 gene, DNA and amino acid sequence determination and analysis, genetic structure, sequence comparisons and phylogenetic tree [Arabidopsis thaliana]; gene DGAT3, Glycine max contains 2 DGAT3 genes, DNA and amino acid sequence determination and analysis, genetic structure, sequence comparisons and phylogenetic tree [Glycine max]; gene WSD, Glycine max contains a single WSD gene, DNA and amino acid sequence determination and analysis, genetic structure, sequence comparisons and phylogenetic tree [Glycine max]; gene WSD1, Arabidopsis thaliana contains 11 WS/DGAT genes, DNA and amino acid sequence determination and analysis, genetic structure, sequence comparisons and phylogenetic tree [Arabidopsis thaliana]
Names used: AtDGAT3 [Arabidopsis thaliana]; bifunctional DGAT/wax ester synthase [Arabidopsis thaliana, Glycine max]; DGAT3 [Arabidopsis thaliana, Glycine max]; diacylglycerol acyltransferase [Arabidopsis thaliana, Glycine max]; GmDGAT3 [Glycine max]; WS/DGAT [Arabidopsis thaliana, Glycine max]; WSD1 [Arabidopsis thaliana]